Regulon: ScrR regulon
Organism: Glaciecola sp. HTCC2999
Source: RegPrecise 3
Regulator type: Transcription factor
Regulation mode: repressor
Size: 10 genes in 5 operons
Method: comparative genomics reconstruction; positions are relative to the first gene's start codon
Biological process: Sucrose utilization
Effector: Sucrose
Regulator family: LacI
Regulator locus tag: GHTCC_010100004760
Regulog: ScrR - Alteromonadales

Regulated operons:
Operon GHTCC_010100000760-GHTCC_010100000755
  Site: AATCTTAATCGTTTAAGTTT at -97 (score 6.6)
  GHTCC_010100000760: Alpha-glucosidase
  GHTCC_010100000755: putative ATP synthase F0, A subunit
Operon GHTCC_010100010863-ogl
  Site: ACCCTTAATCGATTAAGTTT at -75 (score 5.9)
  GHTCC_010100010863: putative sugar transport protein
  ogl (GHTCC_010100010858): putative oligo-1,6-glucosidase
Operon omp(Scr)2-trpH2-trpH-GHTCC_010100001225
  Site: TTACTTAATCAATTAAGAAA at -109 (score 6)
  omp(Scr)2 (GHTCC_010100001240): Predicted sucrose-specific TonB-dependent receptor
  trpH2 (GHTCC_010100001235): tryptophan halogenase
  trpH (GHTCC_010100001230): tryptophan halogenase
  GHTCC_010100001225: metallo-beta-lactamase family protein
Operon scrP
  Site: ATACTTAATCGATTAAGATT at -37 (score 6.6)
  scrP (GHTCC_010100011053): Sucrose phosphorylase (EC 2.4.1.7)
Operon scrR
  Site: TCGCTTAATCGATTAAGTTT at -81 (score 5.9)
  scrR (GHTCC_010100004760): Transcriptional regulator for sucrose utilization, LacI family
